# PLK1
Organism: Homo sapiens

Complexes listed under this subunit:
PLK1, MIS18A [PDB; PDB:8s30]
BRCA2 x2, PLK1 x2 [PDB; PDB:6gy2]
PLK1 x2, MIS18BP1 x2 [PDB; PDB:8s31]
CDC25C, PLK1 [PDB; PDB:3bzi, PDB:2ojx]
PLK1 x3 [PDB; PDB:3hih, PDB:2v5q, PDB:7mx1, PDB:1umw, PDB:4h5x, PDB:7mso, PDB:8wfp, PDB:4lkm]